Organism: Homo sapiens

Regulation collected from pathway and interaction resources:
- Signalling regulators without a cited paper, each activates [this gene product]: KL, PRKACA, PRKCA, SEZ6L2, TAOK2, WNK1 [KEGG]
- Transcription factors without a cited paper, each regulates transcription of [this gene product]: ESR1 [KEGG, PAZAR, DoRothEA confidence D]
- Binding partners, no direction known: VDR [KEGG]

Intercellular roles and location: cell surface, plasma membrane, receptor, transmembrane, transporter

Target: SLC7A2
Identifier: P52569
Protein name: Cationic amino acid transporter 2